Coenzyme A biosynthesis in Oenococcus oeni (strain ATCC BAA-331 / PSU-1)

Class: Cofactor biosynthesis

Sub-pathway: CoA from (R)-pantothenate
Step 4 of 5: Phosphopantetheine adenylyltransferase, gene coaD (OEOE_1259), UniProt Q04EI9, EC 2.7.7.3
  (R)-4'-phosphopantetheine + ATP + H(+) = 3'-dephospho-CoA + diphosphate [RHEA:19801]
  Cofactors: Mg(2+)
  Location: Cytoplasm
  Function: Reversibly transfers an adenylyl group from ATP to 4'-phosphopantetheine, yielding dephospho-CoA (dPCoA) and pyrophosphate.
  Evidence for the pathway: by sequence model
